Organism: Bos taurus
Type: enzyme
EC: 7.1.1.2
General function: Energy production and conversion
Specific function: Core subunit of the mitochondrial membrane respiratory chain NADH dehydrogenase (Complex I) that is believed to belong to the minimal assembly required for catalysis. Complex I functions in the transfer of electrons from NADH to the respiratory chain. The immediate electron acceptor for the enzyme is believed to be ubiquinone.

Associated metabolites
Iron; NAD; Ubiquinol; QH2; NADH; Ubiquinone; Ubiquinol-6

Protein: NADH dehydrogenase [ubiquinone] flavoprotein 2, mitochondrial (gene NDUFV2, UniProt P04394, BMDBP00273)